Automatic matches of the figure's words to Homo sapiens gene names (unchecked): SMAD2, SMAD3, CDH5, FOXM1

Caption: Diagrammatic sketch of the working hypothesis. Foxm1 promotes the TGF‐β1‐induced EndMT process in ECs through Smad2/3 signaling pathway and direct binding to and inducing the transcriptional activity of the Snail gene: an EndMT‐promoting transcription factor. ECs: endothelial cells; EndMT: endothelial‐mesenchymal transition; Foxm1: forkhead box M1; Sio A: Siomycin A; TGF‐β, transforming growth factor beta; TGF‐βR: transforming growth factor beta receptor; TSS: transcriptional start site
Paper: Foxm1 is a critical driver of TGF‐β‐induced EndMT in endothelial cells through Smad2/3 and binds to the Snail promoter. Shuai Song, et al. J Cell Physiol. 2019 Jun;234(6):9052-9064. PMC6686160, F8
Pathway figure: Diagrammatic sketch of the working hypothesis
